UMP biosynthesis via de novo pathway in Mycobacterium sp. (strain MCS)

Class: Pyrimidine metabolism

Sub-pathway: (S)-dihydroorotate from bicarbonate
Step 1 of 3: Carbamoyl phosphate synthase large chain, gene carB (Mmcs_2367), UniProt Q1B9F9, EC 6.3.4.16, 6.3.5.5
  hydrogencarbonate + L-glutamine + 2 ATP + H2O = carbamoyl phosphate + L-glutamate + 2 ADP + phosphate + 2 H(+) [RHEA:18633]
  hydrogencarbonate + NH4(+) + 2 ATP = carbamoyl phosphate + 2 ADP + phosphate + 2 H(+) [RHEA:18029]
  Cofactors: Mg(2+), Mn(2+)
  Function: Large subunit of the glutamine-dependent carbamoyl phosphate synthetase (CPSase). CPSase catalyzes the formation of carbamoyl phosphate from the ammonia moiety of glutamine, carbonate, and phosphate donated by ATP, constituting the first step of 2 biosynthetic pathways, one leading to arginine and/or urea and the other to pyrimidine nucleotides. The large subunit (synthetase) binds the substrates ammonia (free or transferred from glutamine from the small subunit), hydrogencarbonate and ATP and carries out an ATP-coupled ligase reaction, activating hydrogencarbonate by forming carboxy phosphate which reacts with ammonia to form carbamoyl phosphate.
  Evidence for the pathway: by sequence model
Step 2 of 3: Aspartate carbamoyltransferase catalytic subunit, gene pyrB (Mmcs_2363), UniProt Q1B9G3, EC 2.1.3.2
  carbamoyl phosphate + L-aspartate = N-carbamoyl-L-aspartate + phosphate + H(+) [RHEA:20013]
  Evidence for the pathway: by sequence model

Sub-pathway: orotate from (S)-dihydroorotate (quinone route)
Step 1 of 1: Dihydroorotate dehydrogenase (quinone), gene pyrD (Mmcs_3162), UniProt Q1B765, EC 1.3.5.2
  (S)-dihydroorotate + a quinone = orotate + a quinol [RHEA:30187]
  Cofactors: FMN
  Location: Cell membrane; Peripheral membrane protein
  Evidence for the pathway: by sequence model
